EC 2.3.1.210: dTDP-4-amino-4,6-dideoxy-D-galactose acyltransferase

Other names: TDP-fucosamine acetyltransferase
Class: Transferases (EC 2.-.-.-) > Acyltransferases (EC 2.3.-.-) > Transferring groups other than amino-acyl groups (EC 2.3.1.-)
Reaction catalysed:
- dTDP-4-amino-4,6-dideoxy-alpha-D-galactose + acetyl-CoA = dTDP-4-acetamido-4,6-dideoxy-alpha-D-galactose + CoA + H(+)
Rhea reactions: dTDP-4-amino-4,6-dideoxy-alpha-D-galactose + acetyl-CoA = dTDP-4-acetamido-4,6-dideoxy-alpha-D-galactose + CoA + H(+) (RHEA:34443)
Comments:
- The product, TDP-4-acetamido-4,6-dideoxy-D-galactose, is utilized in the biosynthesis of Enterobacterial Common Antigen (ECA).
Pathways recorded on its proteins:
- Bacterial outer membrane biogenesis; enterobacterial common antigen biosynthesis (2)

Swiss-Prot proteins (2 in 2 organisms):
- Escherichia coli (strain K12): wecD (P27832)
- Escherichia coli O6:H1 (strain CFT073 / ATCC 700928 / UPEC): wecD (Q8FBQ3)
